Regulated operon: ywrJ
Organism: Bacillus subtilis 168
Source: DBTBS 4.1

Genes
Genes Synonyms Direction Genome position Function COG ID
ywrJ
- 3714002..3714679

 

Operon evidence: Genome analysis; downstream genes are on the opposite strand
Reference: Presecan E, et al. (1997), Genbank Z93767

Promoters

Binding factor Regulation Location Absolute position Binding seq.(cis-element) Experimental evidence
SigK Promoter ND ND ND Kuwana R, et al. (2002): SDS-PAGE, RG

Terminator

Terminator sequence Absolute position Position from stop codon Free energy [kcal/mol] Downstream of
CAAAACTGCCCTCTTGAAAAGCAGAAGGCAGTTTTTCGTTTCATAC
     >>>>>>>>>>>     <<<<<<<<<<
3713965..3713990
12..37
-11.9
ywrJ
